Acetyl-CoA biosynthesis in Streptococcus pyogenes serotype M1

Class: Metabolic intermediate biosynthesis

Sub-pathway: acetyl-CoA from acetate
Step 1 of 2: Acetate kinase, gene ackA (SPy_0109), UniProt P63415, EC 2.7.2.1
  acetate + ATP = acetyl phosphate + ADP [RHEA:11352]
  Cofactors: Mg(2+), Mn(2+)
  Location: Cytoplasm
  Evidence for the pathway: by sequence model
